LCAT (Phosphatidylcholine-sterol acyltransferase, P04180), Homo sapiens

Lipid metabolism enzyme curated in SwissLipids (SLP:000000660). Curated reactions: 15.

- (24S)-24-hydroxycholesterol + 1-hexadecanoyl-2-acyl-sn-glycero-3-phosphocholine => (24S)-24-hydroxycholesterol ester + 1-hexadecanoyl-sn-glycero-3-phosphocholine [RHEA:43217]
- (24S)-24-hydroxycholesterol + 1-hexadecanoyl-2-(9Z,12Z-octadecadienoyl)-sn-glycero-3-phosphocholine => 1-hexadecanoyl-sn-glycero-3-phosphocholine + (24S)-24-hydroxycholesterol 3-linoleoate [RHEA:43225]
- 1 cholesterol + 1 1-hexadecanoyl-2-(5Z,8Z,11Z,14Z-eicosatetraenoyl)-sn-glycero-3-phosphocholine => 1 1-hexadecanoyl-sn-glycero-3-phosphocholine + 1 (5Z,8Z,11Z,14Z-eicosatetraenoyl)-cholesterol [RHEA:53449]
- 1 cholesterol + 1 1-hexadecanoyl-2-(9Z-octadecenoyl)-sn-glycero-3-phosphocholine => 1 (9Z-octadecenoyl)-cholesterol + 1 1-hexadecanoyl-sn-glycero-3-phosphocholine [RHEA:53457]
- 1 cholesterol + 1 1-hexadecanoyl-2-(8Z,11Z,14Z-eicosatrienoyl)-sn-glycero-3-phosphocholine => 1 (8Z,11Z,14Z-eicosatrienoyl)-cholesterol + 1 1-hexadecanoyl-sn-glycero-3-phosphocholine [RHEA:53465]
- 1 1-hexadecanoyl-2-(5Z,8Z,11Z-eicosatrienoyl)-sn-glycero-3-phosphocholine + 1 cholesterol => 1 1-hexadecanoyl-sn-glycero-3-phosphocholine + 1 cholesteryl (5Z,8Z,11Z)-eicosatrienoate [RHEA:53461]
- 1 1-hexadecanoyl-2-(5Z,8Z,11Z,14Z,17Z-eicosapentaenoyl)-sn-glycero-3-phosphocholine + 1 cholesterol => 1 cholesteryl (5Z,8Z,11Z,14Z,17Z-eicosapentaenoate) + 1 1-hexadecanoyl-sn-glycero-3-phosphocholine [RHEA:53469]
- 1 cholesterol + 1 1-hexadecanoyl-2-(9Z,12Z-octadecadienoyl)-sn-glycero-3-phosphocholine => 1 1-hexadecanoyl-sn-glycero-3-phosphocholine + 1 (9Z,12Z-octadecadienoyl)-cholesterol [RHEA:53473]
- 1 1-hexadecanoyl-2-(6Z,9Z,12Z-octadecatrienoyl)-sn-glycero-3-phosphocholine + 1 cholesterol => 1 1-hexadecanoyl-sn-glycero-3-phosphocholine + 1 cholesteryl (6Z,9Z,12Z)-octadecatrienoate [RHEA:53477]
- 1 1-hexadecanoyl-2-(11Z,14Z,17Z-eicosatrienoyl)-sn-glycero-3-phosphocholine + 1 cholesterol => 1 1-hexadecanoyl-sn-glycero-3-phosphocholine + 1 cholesteryl (11Z,14Z,17Z)-eicosatrienoate [RHEA:53517]
- 1 cholesterol + 1 1-hexadecanoyl-2-(9Z,12Z,15Z-octadecatrienoyl)-sn-glycero-3-phosphocholine => 1 1-hexadecanoyl-sn-glycero-3-phosphocholine + 1 cholesteryl (9Z,12Z,15Z-octadecatrienoate) [RHEA:53521]
- H2O + 1-hexadecanoyl-2-(9Z,12Z-octadecadienoyl)-sn-glycero-3-phosphocholine => H+ + (9Z,12Z)-octadecadienoate + 1-hexadecanoyl-sn-glycero-3-phosphocholine [RHEA:40812]
- 1-hexadecanoyl-2-(5Z,8Z,11Z,14Z-eicosatetraenoyl)-sn-glycero-3-phosphocholine + H2O => 1-hexadecanoyl-sn-glycero-3-phosphocholine + H+ + (5Z,8Z,11Z,14Z)-eicosatetraenoate [RHEA:40428]
- H2O + 1-O-alkyl-2-acetyl-sn-glycero-3-phosphocholine => 1-O-alkyl-sn-glycero-3-phosphocholine + H+ + acetate [RHEA:17778]
- 1 1-hexadecanoyl-sn-glycero-3-phosphocholine + 1 1-O-alkyl-2-acetyl-sn-glycero-3-phosphocholine => 1 1-hexadecanoyl-2-acetyl-sn-glycero-3-phosphocholine + 1 1-O-alkyl-sn-glycero-3-phosphocholine [RHEA:53637]